O-Ureido-D-serine (cpd31255) in ModelSEED biochemistry

formula C4H9N3O4, charge 0, mass 163.0593; SMILES NC(=O)NOC[C@@H]([NH3+])C(=O)[O-]; InChIKey ZFLDWYJOQSXISF-UWTATZPHSA-N

Synonyms: (2R)-2-Amino-3-(carbamoylamino)oxypropanoic acid; (2R)-2-Amino-3-[(carbamoylamino)oxy]propanoate; (2R)-2-ammonio-3-[(carbamoylamino)oxy]propanoate; (2R)-2-azaniumyl-3-[(carbamoylamino)oxy]propanoate; O-(carbamoylamino)-D-serine; O-(carbamoylamino)-D-serine zwitterion

KEGG C20651; MetaCyc CPD-15320; ChEBI 74158

Formed in:
- O-Ureido-L-serine <=> O-Ureido-D-serine (rxn40275, EC 5.1.1.19)
Consumed in:
- H2O + ATP + O-Ureido-D-serine => ADP + Phosphate + CO2 + NH3 + Cycloserine (rxn40263, EC 6.3.3.5)